Relations between molecules in a Homo sapiens pathway from PathBank.
The pairs below are inferred automatically from reactions and complexes. Any citations are for those, not for the pair itself.

ALDH1A1 catalyses a step that precedes the step catalysed by CYP26A1 [PMID 12091498, 17460545, 25492813, 27793605]; CYP2A13, CYP2A6, CYP2A7, CYP2B6, CYP3A43, CYP3A5, CYP3A7, DNAJB11, ERP29, HSPA5, PDIA2, PDIA4, PDIA6, PPIB, SDF2L1, UGT1A1; CYP3A4 [PMID 10874126, 27793605].
ALDH1A2 catalyses a step that precedes the step catalysed by CYP26A1 [PMID 10862743, 12091498, 12547725, 16166285, 16368932, 16818722 and 6 more]; CYP2A13, CYP2A6, CYP2A7, CYP2B6, CYP3A43, CYP3A5, CYP3A7, DNAJB11, ERP29, HSPA5, PDIA2, PDIA4, PDIA6, PPIB, SDF2L1, UGT1A1; CYP3A4 [PMID 10862743, 10874126, 12547725, 16166285, 16368932, 16818722 and 4 more].
AWAT1 catalyses a step that precedes the step catalysed by PNPLA4, RPE65.
DGAT1 catalyses a step that precedes the step catalysed by PNPLA4 [PMID 11481335, 11672446, 14521909, 15364929, 17603008]; RPE65.
DHRS4 catalyses a step that precedes the step catalysed by ALDH1A1, ALDH1A2.
LRAT catalyses a step that precedes the step catalysed by PNPLA4 [PMID 1503811, 14596594, 15474300, 15955102]; RPE65 [PMID 9920938, 15186777, 15314061, 16828753, 18316031, 19049981 and 3 more].
PNPLA4 catalyses a step that precedes the step catalysed by ALDH1A1, ALDH1A2, AWAT1, CYP26A1, RETSAT; DGAT1 [PMID 11481335, 11672446, 14521909, 15364929, 17603008]; LRAT [PMID 1503811, 14596594, 15474300, 15955102]; RDH11 [PMID 1503811, 12226107, 12372410, 12407145, 15258582, 15322982 and 1 more].
RDH11 catalyses a step that precedes the step catalysed by ALDH1A1, ALDH1A2, AWAT1, DGAT1; LRAT [PMID 1503811, 12226107, 12372410, 12407145, 14596594, 15258582 and 2 more].
RPE65 catalyses a step that precedes the step catalysed by AWAT1, DGAT1, LRAT.
Lecithin is consumed under control of LRAT.
DG(16:1(9Z)/22:0/0:0) is consumed under control of PNPLA4.
electron donor is consumed under control of DNAJB11, ERP29, HSPA5, PDIA2, PDIA4, PDIA6, PPIB, RETSAT, SDF2L1, UGT1A1.
acetyl-CoA is consumed under control of AWAT1, DGAT1.
all-trans-retinoic acid is consumed under control of CYP26A1 [PMID 9716180, 10823918, 11181079, 12091498, 12711469, 14532297 and 12 more]; CYP2A13, CYP2A6, CYP2A7, CYP2B6, CYP3A43, CYP3A5, DNAJB11, ERP29, HSPA5, PDIA2, PDIA4, PDIA6, PPIB, SDF2L1, UGT1A1; CYP3A4 [PMID 10874126]; CYP3A7 [PMID 16041241].
11-cis-retinal is consumed under control of ADH1A, DHRS3, DHRS4, DHRS9, RDH16, RDH8; RDH11, RDH12 [PMID 1503811, 12226107, 12372410, 15258582, 15322982].
11-cis-retinol is consumed under control of AWAT1, DGAT1, LRAT.
all-trans-retinol is consumed under control of ALDH1A1, ALDH1A2, AWAT1, CYP26A1, DGAT1; LRAT [PMID 9920938, 11381255, 15314061, 16939223, 17011878, 18055821 and 2 more]; RDH11 [PMID 1503811, 12226107, 12372410, 12435598, 15258582, 15322982]; RETSAT [PMID 15358783, 19139408].
beta-carotene is consumed under control of BCO1 [PMID 1503811, 10799297, 11401432, 17951468, 18295589].
all-trans-retinyl ester is consumed under control of PNPLA4; RPE65 [PMID 19490105].
all-trans-4-hydroxyretinoic acid is consumed under control of CYP26A1 [PMID 25492813].
9-cis-retinol is consumed under control of DHRS4, RDH11.
9-cis-retinal is consumed under control of ALDH1A1, ALDH1A2, DHRS4, RDH11.
Lecithin is used to produce all-trans-retinyl ester, all-trans-retinyl palmitate, choline alfoscerate.
DG(16:1(9Z)/22:0/0:0) is used to produce TG(16:1(9Z)/22:0/16:1(9Z)), all-trans-retinol.
electron donor is used to produce 1-O-all-trans-retinoyl-beta-glucuronic acid, acceptor, all-trans-13,14-dihydroretinol.
acetyl-CoA is used to produce Coenzyme A, all-trans-retinyl ester, all-trans-retinyl palmitate.
all-trans-retinoic acid is used to produce 1-O-all-trans-retinoyl-beta-glucuronic acid, 5,6-epoxyretinoic acid, 9-cis-retinoic acid, acceptor, all-trans-18-hydroxyretinoic acid; all-trans-4-hydroxyretinoic acid [PMID 9716180, 10823918, 11181079, 12711469].
11-cis-retinal is used to produce 11-cis-retinol [PMID 1503811, 7836368, 12226107, 12372410, 15258582, 15322982]; all-trans-retinal.
11-cis-retinol is used to produce Coenzyme A, all-trans-retinyl palmitate, choline alfoscerate.
all-trans-retinol is used to produce 9-cis-retinol, Coenzyme A, acceptor, all-trans-4-oxoretinol, all-trans-retinoic acid, all-trans-retinyl ester, choline alfoscerate; all-trans-retinal [PMID 1889753, 2935875, 3013304, 9228021, 9677409, 10329026 and 2 more]; all-trans-13,14-dihydroretinol [PMID 15358783, 19139408].
beta-carotene is used to produce all-trans-retinal [PMID 18295589].
Bathorhodopsin is used to produce Lumirhodopsin.
Iodopsin is used to produce 11-cis-retinal.
all-trans-retinyl ester is used to produce 11-cis-retinol, TG(16:1(9Z)/22:0/16:1(9Z)), all-trans-retinol, fatty acid.
all-trans-4-hydroxyretinoic acid is used to produce all-trans-4-oxoretinoic acid.
Lumirhodopsin is used to produce Metarhodopsin.
Metarhodopsin is used to produce all-trans-retinal.
9-cis-retinol is used to produce 9-cis-retinal.
9-cis-retinal is used to produce 9-cis-retinoic acid [PMID 11007799]; 9-cis-retinol.
Each of ADH1A, DHRS9, RDH16 controls production of all-trans-retinal [PMID 1889753, 2935875, 3013304, 9228021, 9677409, 10329026 and 2 more].
ALDH1A1 controls production of all-trans-retinoic acid [PMID 8493914, 18805086, 23220587, 27793605]; 9-cis-retinoic acid.
ALDH1A2 controls production of all-trans-retinoic acid [PMID 8493914, 10862743, 12547725, 16166285, 16368932, 16818722 and 6 more]; 9-cis-retinoic acid.
Each of AWAT1, DGAT1 controls production of Coenzyme A, all-trans-retinyl ester, all-trans-retinyl palmitate.
BCO1 controls production of all-trans-retinal [PMID 17951468, 18295589].
CYP26A1 controls production of all-trans-18-hydroxyretinoic acid, all-trans-4-oxoretinol; all-trans-4-hydroxyretinoic acid [PMID 9716180, 10823918, 11181079, 12091498, 12711469, 14532297 and 4 more]; all-trans-4-oxoretinoic acid [PMID 12091498, 17460545, 25492813].
Each of CYP2A13, CYP2A6, CYP2A7, CYP2B6, CYP3A4, CYP3A43, CYP3A5, CYP3A7 controls production of 5,6-epoxyretinoic acid.
Each of DHRS3, RDH12, RDH8 controls production of all-trans-retinal.
DHRS4 controls production of 9-cis-retinal, 9-cis-retinol, all-trans-retinal.
Each of DNAJB11, ERP29, HSPA5, PDIA2, PDIA4, PDIA6, PPIB, SDF2L1 controls production of 1-O-all-trans-retinoyl-beta-glucuronic acid, acceptor.
LRAT controls production of choline alfoscerate; all-trans-retinyl palmitate [PMID 9920938, 15314061, 16939223, 21774515]; all-trans-retinyl ester [PMID 9920938].
PNPLA4 controls production of TG(16:1(9Z)/22:0/16:1(9Z)); all-trans-retinol [PMID 16741517, 17603008, 19181555].
RDH11 controls production of 11-cis-retinol [PMID 1503811, 12226107, 12372410, 15258582, 15322982]; 9-cis-retinal, 9-cis-retinol, all-trans-retinal.
RETSAT controls production of acceptor; all-trans-13,14-dihydroretinol [PMID 15358783, 19139408].
RPE65 controls production of 11-cis-retinol [PMID 15186777, 19049981, 19490105, 21493626]; fatty acid [PMID 19490105].
UGT1A1 controls production of acceptor; 1-O-all-trans-retinoyl-beta-glucuronic acid [PMID 10702251].
Each of Lecithin, acetyl-CoA reacts with 11-cis-retinol, all-trans-retinol.
DG(16:1(9Z)/22:0/0:0) reacts with all-trans-retinyl ester.
electron donor reacts with all-trans-retinoic acid, all-trans-retinol.
Found in complexes with one another: DNAJB11, ERP29, HSPA5, PDIA2, PDIA4, PDIA6, PPIB, SDF2L1, UGT1A1.
Found in complexes with one another: CYP2A13, CYP2A6, CYP2A7, CYP2B6, CYP3A4, CYP3A43, CYP3A5, CYP3A7.

Genes (35): ADH1A, ALDH1A1, ALDH1A2, AWAT1, BCO1, CYP26A1, CYP2A13, CYP2A6, CYP2A7, CYP2B6, CYP3A4, CYP3A43, CYP3A5, CYP3A7, DGAT1, DHRS3, DHRS4, DHRS9, DNAJB11, ERP29, HSPA5, LRAT, PDIA2, PDIA4, PDIA6, PNPLA4, PPIB, RDH11, RDH12, RDH16, RDH8, RETSAT, RPE65, SDF2L1, UGT1A1
Small molecules (31): 1-O-all-trans-retinoyl-beta-glucuronic acid; 11-cis-retinal; 11-cis-retinol; 5,6-epoxyretinoic acid; 9-cis-retinal; 9-cis-retinoic acid; 9-cis-retinol; Bathorhodopsin; Coenzyme A; DG(16:1(9Z)/22:0/0:0); Iodopsin; Lecithin; Lumirhodopsin; Metarhodopsin; TG(16:1(9Z)/22:0/16:1(9Z)); acceptor; acetyl-CoA; all-trans-13,14-dihydroretinol; all-trans-18-hydroxyretinoic acid; all-trans-4-hydroxyretinoic acid; all-trans-4-oxoretinoic acid; all-trans-4-oxoretinol; all-trans-retinal; all-trans-retinoic acid; all-trans-retinol; all-trans-retinyl ester; all-trans-retinyl palmitate; beta-carotene; choline alfoscerate; electron donor; fatty acid

Pathway: Vitamin A Deficiency